Summary of the mycobacterial peptidoglycan biosynthesis pathway
Revisiting Anti-tuberculosis Therapeutic Strategies That Target the Peptidoglycan Structure and Synthesis. Maria João Catalão, et al. Front Microbiol. 2019;10:190. PMC6378297, F1

Summary of the mycobacterial peptidoglycan biosynthesis pathway. The peptidoglycan precursors are produced in the cytoplasm, and peptidoglycan monomeric units are assembled in the inner leaflet of the cytoplasmic membrane. Polymerization and cross-linking of tetrapeptide side chains take place at the periplasm. Inhibitors of the peptidoglycan biosynthetic enzymes are colored in red, and peptidoglycan bonds that are targeted by mycobacteriophage endolysins are colored in green. Adapted from , with permission.
